3-Ethylmalate (cpd01362) in ModelSEED biochemistry

formula C6H8O5, charge -2, mass 160.0; SMILES CCC(C(=O)[O-])C(O)C(=O)[O-]; InChIKey JUCRENBZZQKFGK-UHFFFAOYSA-L

Synonyms: 2-ethyl-3-hydroxybutanedioate; 2-ethyl-3-hydroxysuccinate

KEGG C01989; MetaCyc CPD-1130; ChEBI 57425

Consumed in:
- CoA + H+ + 3-Ethylmalate <=> H2O + Glyoxalate + Butyryl-CoA (rxn00876, EC 2.3.3.7)
- NAD + 3-Ethylmalate <=> NADH + H+ + 3-ethyl-2-oxosuccinate (rxn41873)
- NAD + 3-Ethylmalate <=> NADH + CO2 + 2-Oxovalerate (rxn46241)